2-O-α-mannosyl-D-glycerate degradation

Organisms with evidence: Escherichia coli str. K-12 substr. MG1655, Pseudomonas simiae, Sulfurisphaera tokodaii, Methylorubrum extorquens AM1
Source: MetaCyc

Reactions in order:
1. 2-O-(6-phospho-α-D-mannosyl)-D-glycerate + H2O => D-mannopyranose 6-phosphate + (R)-glycerate (EC 3.2.1.-; RXN0-5216)
   enzyme: 2-O-(6-phospho-α-mannosyl)-D-glycerate hydrolase [Escherichia coli], encoded by mngB (b0732); located in cytosol
2. (R)-glycerate + ATP => H+ + 2-phospho-D-glycerate + ADP (EC 2.7.1.165; GKI-RXN)
   enzyme: glycerate 2-kinase [Escherichia coli], encoded by glxK (b0514), garK (b3124); located in cytosol
   enzyme: glycerate 2-kinase, gene not recorded; activated by ammonium (allosteric), K+ (allosteric)
   enzyme: glycerate 2-kinase [Pseudomonas simiae], encoded by PS417_13970 (A0A1N7UI49)
   enzyme: glycerate 2-kinase, gene not recorded
   enzyme: glycerate 2-kinase [Sulfolobus tokodaii], encoded by ST2037 (STK_20370); cofactors: Co2+
   enzyme: glycerate 2-kinase [Methylobacterium extorquens], encoded by gckA; located in cytosol

Genes (6): mngB, glxK, PS417_13970, garK, ST2037, gckA

Identifier: PWY0-1300
Synonyms: 2-O-α-mannosyl-D-glycerate degradation
Pathway class: Sugar Degradation
Linked pathways: α-D-mannopyranose 6-phosphate -> D-mannose degradation I
Expected taxonomic range: Bacteria
Key reactions: 2-O-(6-phospho-alpha-mannosyl)-D-glycerate hydrolase
